diphenyl phosphite
Xenopus laevis, Comparative Toxicogenomics Database, MeSH C507805

Interactions in context:
- diphenyl phosphite inhibits the reaction [[6-fluorotestosterone co-treated with Norgestrel] binds to and results in increased activity of AR.L protein] (PMID 33049310)
- diphenyl phosphite binds to and results in increased activity of ESR2.L protein (PMID 33049310)
